Organism: Prochlorococcus marinus (strain MIT 9313)

Member: Glycogen synthase, gene glgA (PMT_0403), UniProt Q7V8F0, EC 2.4.1.21
  [(1->4)-alpha-D-glucosyl](n) + ADP-alpha-D-glucose = [(1->4)-alpha-D-glucosyl](n+1) + ADP + H(+) [RHEA:18189]
  Evidence for the pathway: by sequence model
Member: 1,4-alpha-glucan branching enzyme GlgB, gene glgB (PMT_0444), UniProt Q7V8B5, EC 2.4.1.18
  Transfers a segment of a (1->4)-alpha-D-glucan chain to a primary hydroxy group in a similar glucan chain.
  Function: Catalyzes the formation of the alpha-1,6-glucosidic linkages in glycogen by scission of a 1,4-alpha-linked oligosaccharide from growing alpha-1,4-glucan chains and the subsequent attachment of the oligosaccharide to the alpha-1,6 position.
  Evidence for the pathway: by sequence model

Pathway: glycogen biosynthesis (glycan biosynthesis) in Prochlorococcus marinus (strain MIT 9313).
